tetradecanedioyl-CoA (cpd40802) in ModelSEED biochemistry

formula C35H55N7O19P3S, charge -5; SMILES CC(C)(COP(=O)([O-])OP(=O)([O-])OC[C@H]1O[C@@H](n2cnc3c(N)ncnc32)[C@H](O)[C@@H]1OP(=O)([O-])[O-])[C@@H](O)C(=O)NCCC(=O)NCCSC(=O)CCCCCCCCCCCCC(=O)[O-]; InChIKey TVXJIGZINAEEEG-XIOMLZLPSA-I

Synonyms: 3'-phosphonatoadenosine 5'-{3-[(3R)-4-({3-[(2-{[13-carboxylatotridecanoyl]sulfanyl}ethyl)amino]-3-oxopropyl}amino)-3-hydroxy-2,2-dimethyl-4-oxobutyl] diphosphate}; DC14:0-CoA(5-); tetradecanedioyl-coenzyme A(5-)

ChEBI 77084

Formed in:
- ATP + CoA + tetradecanedioate <=> PPi + AMP + tetradecanedioyl-CoA (rxn51141)
- CoA + 3-oxohexadecanedioyl-CoA <=> Acetyl-CoA + tetradecanedioyl-CoA (rxn51152)
Consumed in:
- O2 + tetradecanedioyl-CoA => H2O2 + (2E)-tetradecenedioyl-CoA (rxn51137)